Curated chemical-gene interactions, Comparative Toxicogenomics Database
Organism: Mus musculus

Interactions in context:
- [SR 48968 co-treated with the compound] inhibits the reaction [Lipopolysaccharides results in increased expression of IL1B protein] (PMID 17291600)
- [SR 48968 co-treated with the compound] inhibits the reaction [Lipopolysaccharides results in increased activity of MPO protein] (PMID 17291600)

Compound: SR 140333 (MeSH C085215)
